Regulon: PurR regulon
Organism: Lactobacillus reuteri JCM 1112
Source: RegPrecise 3
Regulator type: Transcription factor
Regulation mode: repressor
Size: 15 genes in 3 operons
Method: comparative genomics reconstruction; positions are relative to the first gene's start codon
Biological process: Purine metabolism
Effector: 5-phosphoribosyl 1-pyrophosphate
Regulator family: PurR
Regulator locus tag: LAR_0210
Regulog: PurR - Lactobacillaceae

Regulated operons:
Operon purC-purS-purQ-purL-purF-purM-purN-purH-purD
  Site: AAACACGAACAAT at -153 (score 5.6)
  purC (LAR_0131): Phosphoribosylaminoimidazole-succinocarboxamide synthase (EC 6.3.2.6)
  purS (LAR_0132): Phosphoribosylformylglycinamidine synthase, PurS subunit (EC 6.3.5.3)
  purQ (LAR_0133): Phosphoribosylformylglycinamidine synthase, glutamine amidotransferase subunit (EC 6.3.5.3)
  purL (LAR_0134): Phosphoribosylformylglycinamidine synthase, synthetase subunit (EC 6.3.5.3)
  purF (LAR_0135): Amidophosphoribosyltransferase (EC 2.4.2.14)
  purM (LAR_0136): Phosphoribosylformylglycinamidine cyclo-ligase (EC 6.3.3.1)
  purN (LAR_0137): Phosphoribosylglycinamide formyltransferase (EC 2.1.2.2)
  purH (LAR_0138): IMP cyclohydrolase (EC 3.5.4.10) / Phosphoribosylaminoimidazolecarboxamide formyltransferase (EC 2.1.2.3)
  purD (LAR_0139): Phosphoribosylamine--glycine ligase (EC 6.3.4.13)
Operon purE-purK-purB
  Site: ATACACGAACTAT at -102 (score 4.9)
  purE (LAR_0128): Phosphoribosylaminoimidazole carboxylase catalytic subunit (EC 4.1.1.21)
  purK (LAR_0129): Phosphoribosylaminoimidazole carboxylase ATPase subunit (EC 4.1.1.21)
  purB (LAR_0130): Adenylosuccinate lyase (EC 4.3.2.2)
Operon purR-glmU-prsA
  Site: AAATCCGAACATT at -64 (score 5.2)
  purR (LAR_0210): Purine metabolism transcriptional regulator PurR, PurR family
  glmU (LAR_0211): N-acetylglucosamine-1-phosphate uridyltransferase (EC 2.7.7.23) / Glucosamine-1-phosphate N-acetyltransferase (EC 2.3.1.157)
  prsA (LAR_0212): Ribose-phosphate pyrophosphokinase (EC 2.7.6.1)
